Operon: tagT to ywtE operon
Species: Bacillus subtilis 168
Database: SubtiWiki

Genes in order:
1. tagT (BSU_35840): phosphotransferase, responsible for attachment of anionic polymers to peptidoglycan
2. ywtE (BSU_35850): unknown

Sigma factor: sigM
